Relations of Homo sapiens TBPL2 in Comparative Toxicogenomics Database, through Pathway Commons

TBPL2 is affected by aflatoxin B1 [PMID 27153756]; benzo[a]pyrene [PMID 27901495]; bisphenol A [PMID 31601247]; paracetamol [PMID 22230336]; valproic acid [PMID 29154799].